benzo(a)pyrene 7,8-dihydrodiol
Ovis aries, Comparative Toxicogenomics Database, MeSH C017228

Interactions in context:
- PTGS1 protein results in increased metabolism of benzo(a)pyrene 7,8-dihydrodiol (PMID 11159734)
- PTGS2 protein results in increased metabolism of benzo(a)pyrene 7,8-dihydrodiol (PMID 11159734)
